SAMTOR (chromosome 7 open reading frame 60)
Signalling relations curated in SPIKE. Organism: Homo sapiens.

- Upstream: MYC inhibits (-) SAMTOR by transcription regulation. MYC putative target genes [Zeller 2006, PMID 17093053]